Reaction: hydrogen(.) (MNXM1108019) = 2 e(-) (MNXM861)
Not balanced or not checked.
Compounds:
- hydrogen(.) (MNXM1108019; chebi:29235), H, charge 0, SMILES [H]
- e(-) (MNXM861; chebi:10545)

The same reaction in each source database:
- SABIO-RK: 2 H+ + 2 e- = Hydrogen

Names: hydrogenase (acceptor)
EC numbers: 1.12.99.6 (hydrogenase (acceptor))
Source identifiers: SABIO-RK 654
MetaNetX MNXR192058
